trametinib
organism not stated, Comparative Toxicogenomics Database, MeSH C560077

Trametinib results in decreased activity of protein:
- MAP2K1, MAP2K2 (PMID 22733540)

Interactions in context:
- BRAF gene mutant form results in increased susceptibility to trametinib (PMID 23432625)
- BRAF mutant form results in increased susceptibility to trametinib (PMID 22733540)
